Possible Homo sapiens genes, matched automatically to the figure's text: IGF1, IRS1, ATG5, ATG12

Caption: Insulin and autophagy signaling modulation in Huntington’s disease (HD). (A) Although the IGF-1 role on HD still seems paradoxical, it is clear that it develops an important role in this pathology. As observed in some studies, HD patients present higher basal plasma levels of IGF-1, which may be related with an IGF-1 resistance condition and a reduction in the insulin pathway. The reduction in IR activity results in reduced mTORC2 and AKT-mTORC1 activities, which leads to, respectively, a reduction in autophagosome precursor formation and an increase in the autophagy process, which may be related with the upregulation of autophagosomes with deficits in cargo recognition. However, long term IR down regulation, due to for example, receptor depletion or long term IR inhibition, results in reduced autophagy, which may be due to a lack of essential autophagosome precursor formation, and increased mHtt aggregates. (B) Non-pharmacological approaches such as dietary restriction also demonstrated to have a dual effect depending on the time. Short-term fasting resulted in increased autophagy and reduction on mHtt aggregation, while long-term serum deprivation resulted in reduced autophagosome formation.
Paper: Insulin and Autophagy in Neurodegeneration. Natália Prudente de Mello, et al. Front Neurosci. 2019;13:491. PMC6558407, FIGURE 5
Pathway figure: Insulin and autophagy signaling modulation in Huntington’s disease (HD)
